# Congenital heart defects and ectodermal dysplasia
KEGG disease H02453
Category: Congenital malformation

Congenital heart defects and ectodermal dysplasia (CHDED) is one of the syndromic congenital heart defects. Patients have extra-cardiac manifestations, including severe developmental delay, ectodermal (dry skin, teeth and nail defects) and limb abnormalities. CHDED individuals with de novo missense mutations in PRKD1 have been identified. PRKD1 encodes a serine/threonine protein kinase that regulates diverse cellular functions.

Genes:
  PRKD1 (protein kinase D1)

Classification:
  Human diseases in ICD-11 classification > 20 Developmental anomalies > Multiple developmental anomalies or syndromes > LD2F  Syndromes with multiple structural anomalies, without predominant body system involvement

Cross-references:
  ICD-11: LD2F.1Y
  OMIM: 617364

References:
  Sifrim A et al. Distinct genetic architectures for syndromic and nonsyndromic congenital heart defects identified by exome sequencing. Nat Genet 48:1060-5 (2016) doi:10.1038/ng.3627
